Possible Homo sapiens genes, matched automatically to the figure's text: GRIN2A, GRIN1, GRIN2B, PINK1, PTEN, AKT1, AKT2, AKT3, PARK7, TARDBP

Caption: GluN2AR- and GluN2BR-interacting signaling in neuronal survival and death. 1) GluN2AR-PTEN-TDP-43: Activation of GluN2AR confers neuroprotection through downregulation of nuclear PTEN and enhancing function of TDP-43. 2) DJ-1-PTEN-PINK1-GluN2AR: DJ-1 negatively regulates PTEN function inducing neuroprotection by increasing PINK1 expression in the cytoplasm. PINK1 can positively regulate both GluN2AR activity and the Akt pathway to promote cell survival. 3) DJ-1-PTEN-GluN2BR: DJ-1 negatively regulates PTEN function to play a role by increasing GluN2BR activity. 4) GluN2BR-PINK1-Akt: GluN2BR activation can suppress function of PINK1 and the neuroprotective Akt pathway.
Paper: Differential roles of GluN2A- and GluN2B-containing NMDA receptors in neuronal survival and death. Brendan Lujan, et al. Int J Physiol Pathophysiol Pharmacol. 2012;4(4):211-218. PMC3544217, F1
Pathway figure: GluN2AR- and GluN2BR-interacting signaling in neuronal survival and death
